Pathway figure: Pathway for 17Beta-estradiol formation in cancer cells
Paper: Estrogen Biosynthesis and Action in Ovarian Cancer. Felicitas Mungenast, et al. Front Endocrinol (Lausanne). 2014;5:192. PMC4228918, F2

Caption: Pathway for 17β-estradiol formation in cancer cells. Estrone-sulfate (E1-S), a precursor for the most active estrogen 17β-estradiol (E2), androstenediol (5-Diol-S), and dehydroepiandrosterone sulfate (DHEA-S) are taken up from the blood into cancer cells by transporters from the organic anion transporting polypeptide family (OATPs) and other members of the solute carriers (SLCs). In the sulfatase pathway, E1-S is converted through steroid sulfatase (STS) to estrone (E1), which is transformed via the reductive 17β-hydroxysteroid dehydrogenases (17β-HSD red) to E2. E2 as the most active estrogen binds and activates estrogen receptors (ERs). In the reverse pathway from E2 to E1-S, the oxidative 17β-hydroxysteroid dehydrogenases (17β-HSDox) convert E2 to E1. The estrogen sulfotransferase SULT1E1 inactivates estrogens by adding sulfate to hydroxyl-groups on the steroid ring. In the aromatase pathway, E2 is produced from testosterone by the aromatase. Testosterone itself is formed from 5-androstenediol (5-Diol) via 3β-HSD. 5-Diol is generated by the removal of the sulfate from 5-Diol-S via STS. Also 5-Diol can activate ER, but with lower affinity than E2. In an alternative way, testosterone is derived from the conversion of DHEA-S to androstenedione (4-Dione) via DHEA. Finally, 17β-HSD transforms 4-Dione to testosterone ().
